Left side:
- 2-hydroxybenzoyl-CoA [2-hydroxybenzoyl-CoA(4−)]: CHEBI:67148; formula C28H36N7O18P3S, charge -4; SMILES CC(C)(COP(=O)([O-])OP(=O)([O-])OC[C@H]1O[C@@H](n2cnc3c(N)ncnc32)[C@H](O)[C@@H]1OP(=O)([O-])[O-])[C@@H](O)C(=O)NCCC(=O)NCCSC(=O)c1ccccc1O
- glycine [glycine zwitterion]: CHEBI:57305; formula C2H5NO2, charge 0; SMILES [NH3+]CC(=O)[O-]
Right side:
- N-salicyloylglycine [N-salicylglycinate]: CHEBI:747344; formula C9H8NO4, charge -1
- CoA [coenzyme A(4−)]: CHEBI:57287; formula C21H32N7O16P3S, charge -4; SMILES CC(C)(COP(=O)([O-])OP(=O)([O-])OC[C@H]1O[C@@H](n2cnc3c(N)ncnc32)[C@H](O)[C@@H]1OP(=O)([O-])[O-])[C@@H](O)C(=O)NCCC(=O)NCCS
- H(+) [hydron]: CHEBI:15378; formula H, charge 1; SMILES [H+]
Status: approved, chemically balanced.

Literature: PMID:7802672

These participants make up RHEA:89271: 2-hydroxybenzoyl-CoA + glycine = N-salicyloylglycine + CoA + H(+)
Specific form of: an acyl-CoA + glycine = an N-acylglycine + CoA + H(+) (RHEA:19869)
